# methylphosphonate synthase
KEGG ortholog K18049
Symbol: mpnS
EC: 1.13.11.73

Reactions catalysed:
* 2-Hydroxyethylphosphonate + Oxygen <=> Methylphosphonate + HCO3- (R10191)

Pathways:
* Phosphonate and phosphinate metabolism (map00440)
* Metabolic pathways (map01100)

Functional classification:
* Enzymes > 1. Oxidoreductases > 1.13  Acting on single donors with incorporation of molecular oxygen (oxygenases) > 1.13.11  With incorporation of two atoms of oxygen > 1.13.11.73  methylphosphonate synthase

References:
* Metcalf WW et al. Synthesis of methylphosphonic acid by marine microbes: a source for methane in the aerobic ocean. Science 337:1104-7 (2012) doi:10.1126/science.1219875
